Pathway figure: Interactions between non-coding RNAs and the TGFB signaling pathway in hereditary hemorrhagic telangiectasia (HHT)
Paper: Non-Coding RNAs and Hereditary Hemorrhagic Telangiectasia. Anthony Cannavicci, et al. J Clin Med. 2020 Oct;9(10):3333. PMC7603193, F1
Possible Homo sapiens genes, matched automatically to the figure's text: TGFBR1, SMAD5, SMAD1, SMAD2, SMAD3, SMAD4, DGCR8, DROSHA, LINC00667, HAR1B

Caption: Interactions between non-coding RNAs and the TGFβ signaling pathway in hereditary hemorrhagic telangiectasia (HHT). As shown in this schematic diagram, dysregulated microRNAs (miRs) (in red) identified in HHT patients directly target a number of TGFβ signaling molecules, including SMADs and TGFβRs, and dysregulated lncRNAs (in red) found in HHT patients have a purported role in regulating vasculogenesis and vessel morphogenesis and development. SMAD2/3 can alternatively incorporate with the microprocessor complex to regulate the processing of pri-miRNA to pre-miRNA. Aberrant TGFβ signaling has been found to result in the altered expression of various miRs (in blue) that are involved in angiogenesis. The interaction between non-coding RNAs and TGFβ signaling establishes a narrative for their involvement in HHT pathogenesis. TGFβ: transforming growth factor beta; TGFβRI/II: TGFβ receptor I/II; ALK1/5: activin receptor-like kinase 1/5; miRNA: microRNA; lncRNA: long non-coding RNA; SMAD1/2/3/4/5/8: mothers against decapentaplegic homolog 1/2/3/4/5/8; SIP1: Smad interacting protein 1; ZEB2: zinc finger e-box binding homeobox 2; DGCR8: DiGeorge syndrome critical region gene 8; pri-miRNA: primary miRNA; pre-miRNA: precursor miRNA; “P”: phosphoryl group (* putative targets, ** predicted by bioinformatics).
